SO3393 regulon
Shewanella sediminis HAW-EB3, RegPrecise 3

Biological process: Drug resistance
Regulator family: TetR
Regulator locus tag: Ssed_3643
Regulog: SO3393 - Shewanellaceae
Regulator type: Transcription factor
Regulation mode: repressor
Size: 2 genes in 2 operons
Method: comparative genomics reconstruction; positions are relative to the first gene's start codon

Regulated operons:
- SO3392. Sites: TTTTGAATGTTTGTTCAAAA at -84 (score 5.5); ACTTGAATGATCGTTCAAAT at -60 (score 5); TCTTGAATGAACATTCAAGA at -33 (score 7). Genes: SO3392 (Ssed_3644): NADH-dependent flavin oxidoreductase, Oye family.
- SO3393. Sites: TCTTGAATGTTCATTCAAGA at -128 (score 7); ATTTGAACGATCATTCAAGT at -101 (score 5); TTTTGAACAAACATTCAAAA at -77 (score 5.5). Genes: SO3393 (Ssed_3643): Transcriptional regulator, TetR family.
